Loss of alveolar capillary membrane integrity leads to Increased, activation of T (T) helper (h) type 2 cells
Key event relationship 1705, AOP-Wiki
Upstream event: Loss of alveolar capillary membrane integrity
Downstream event: Increased, activation of T (T) helper (h) type 2 cells

Part of:
- Substance interaction with the pulmonary resident cell membrane components leading to pulmonary fibrosis (AOP 173)

Description:
During the tissue injury-mediated immune response, naïve CD4+ T helper (Th) cells differentiate into two major functional subsets: Th1 and Th2 type. Both Th1 and Th2 secrete distinct cytokines that promote proliferation and differentiation of their respective T cell population and inhibit proliferation and differentiation of the opposing subset. Th2 cytokines including pro-inflammatory and fibrotic mediators such as GATA binding protein 3 (GATA-3), Interleukin (IL)-13 and Arginase (Arg)-1 are increased in lung-irradiation induced fibrosis (Brush et al., 2007; Han et al., 2011; Wynn, 2004). Th2 immune response is implicated in allergen-mediated lung fibrosis. Meta-analysis of gene expression data collected from lungs of mice exposed to various fibrogenic substances including multi-walled carbon nanotubes (MWCNTs), showed that the expression and function of Th2 response associated genes and pathways are altered in fibrotic lungs (Nikota et al., 2016). Exposure of mice lacking Signal transducer and activator of transcription 6 (STAT6) to MWCNTs resulted in abrogated expression of Th2 genes and reduced lung fibrosis (Nikota et al., 2017). IL-4, the archetypal Th2 cytokine is a pro-fibrotic cytokine and is elevated in idiopathic pulmonary fibrosis (IPF) and lung fibrosis. Overexpression of pro-fibrotic Th2 cytokine IL-13 results in sub-epithelial fibrosis with eosinophilic inflammation (Wilson and Wynn, 2009). In silica-induced pulmonary fibrosis in mice, T regulatory lymphocytes are recruited to the lungs where they increase expression of Platelet-derived growth factor (PDGF) and Transforming growth factor beta (TGF-β) (Maggi et al., 2005). Chemokines associated with the Th2 response in airway epithelial cells include C-C motif chemokine ligand (CCL)1, CCL17, CCL20, and CCL22 (Lekkerkerker et al., 2012).

Biological plausibility:
The biological plasubility of this KER is high as there is a mechanistic relationship between alveolar capillary membrane (ACM) injury (tissue damage), and the induction of a Th2 response (responsible for wound healing) (Gieseck et al., 2018; Wynn, 2004).

Empirical evidence:
The empirical support for this KER is moderate. There is limited in vitro and in vivo evidence to support a direct relationship between these two KEs, with some inconsistencies with respect to the specific mediators in question (Ortiz et al., 1998; Piguet, 1989; Redente et al., 2014; Additional references can be found in Table 1).
In mice lacking both Tumor necrosis factor receptor 1 (TNF-R1) and receptor 2 (TNF-R2) or in wild-type (WT) mice treated with anti-TNFα, bleomycin-induced lung fibrosis is attenuated (Ortiz, 1998; Piguet, 1989). Persistent activation of TNF-α and IL-1β results in elevated secretion of pro-inflammatory cytokines that are tissue damaging. Overexpression of IL-1β induces acute lung injury and lung fibrosis in mice (Kolb, 2001). TNF-α and IL-1β are the therapeutic targets in IPF and asbestosis (Zhang et al., 1994). Overexpression of TNF-α induces spontaneous fibrosis in mouse lungs (Miyazaki et al., 1995). In cases of infestation with parasitic worm helminths, chronic injury activates a large immune response, resulting in secretion of pro-inflammatory mediators that can inflict cell and tissue damage. Effective treatment involves control of immune-response mediated damage (reviewed in Jackson et al., 2009).
Dose-Response Relationship:
There are some in vivo studies that provide dose-response evidence of this KER.
Li et al. (2017) studied the immunotoxic effects of the lung after arsenic exposure in an acute and a subchronic phase. Female C57BL/6 mice were exposed to 2.5, 5, and 10 mg/Kg sodium arsenite (NaAsO2) via a single oral intragastric administration. After 24 h, bronchoalveolar lavage fluid (BALF) and lung tissue were collected. The induction of KE3 (Event 1498; ACM injury) was observed as an increase in the total protein levels in BALF, malondialdehyde content, and Nuclear factor erythroid 2-related factor 2 (Nrf2) protein expression in the lung. The induction of KE4 (Event 1499; Th2 activation) was determined as an increase in the levels of Gata3, IL-4, Forkhead box P3 (Foxp3), and IL-10 levels, as well as a decrease in the levels of T-box transcription factor (T-bet), Interferon gamma (Ifn-γ), Retinoic acid-related orphan receptor gamma t (Ror-γt), and IL-23. All these changes were observed in a dose-dependent manner. After a subchronic exposure (100 mg/mL NaAsO2 administered freely in drinking water for 2 months), an increase in the levels of Nuclear Factor Kappa B (NF-κB), p-38 (a mitogen-activated protein kinase), Phospho-c-Jun N-terminal kinase (p-JNK), Phospho-extracellular signal-regulated kinase (p-ERK) mRNA and an increase in the levels of IL-4, IL-23, IL-10, Ifn-γ, IL-1β was observed.
Chang et al. (2017) studied the role of NF-κB activation and Th1/Th2 imbalance in pulmonary inflammation induced by Nickel oxide (NiO) nanoparticles (NPs). Male Wistar rats were exposed to 0.015, 0.06, and 0.24 mg/Kg by intratracheal instillation twice a week for 6 weeks. At the highest dose, an increase of nitrative stress in rat lung tissue was observed. TNF-α, IL-2, IL-10, and Cytokine-induced neutrophil chemoattractant (CINC) increased in a dose-response manner. Activation of the NF-κB signalling pathway (NF-κB, Inhibitor of NF-κB kinase subunit alpha [IKK-α] and NF-κB-inducing kinase [NIK]) also increased in a dose-response manner. An increase in the levels of GATA3 and a decrease in T-bet was observed, indicating a Th1/T2 imbalance after exposure to NiO NPs. NiO NPs the nitrative stress and inflammatory response in lung tissue, related to NF-κB and Th1/Th2 imbalance.
Temporal Evidence:
In vivo studies have demonstrated that the loss of ACM integrity precedes the activation of Th type 2 cells.
It has been described that oxidant and antioxidant Th1/Th2 balances are essential in the inflammatory response and fibrosis. To evaluate whether transcription factor Nrf2 is a mediator, WT C57BL/6 mice, and Nrf2-deficient mice were administered with 5 mg/kg bleomycin intratracheally, and the inflammatory response, antioxidant response, and fibrosis were evaluated at different time points post-exposure. The loss of ACM integrity was observed at days 1 and 3, as well as a decrease in the induction of antioxidant genes. On day 7, an increase in the level of Th2 cytokine production (IL-4 and IL-13) was observed. The expression of GATA-3, a transcription factor that regulates the differentiation of Th1/Th2 cells, was also increased at this time point. These responses were more intense in Nrf2-deficient mice. Moreover, bleomycin administration increased the recruitment of cells at day 1 and 3, and fibrosis were observed after 28 days of treatment (Kikuchi et al., 2010).
Haczku et al. (2006) observed in mice sensitized and challenged with Aspergillus fumigatus extract (intraperitoneal injection at day 0 and day 14, intranasal challenge at day 24) an increase in the expression of surfactant protein D (SP-D) mRNA and protein levels in lungs in a time-dependent manner after allergen challenge. Total BALF protein increased over time at 12 and 24 h; after that, protein content decreased. IL-4, IL-5, and IL-13 increased at 12 h and 24 h, but decreased at later time points. They found that allergen exposure increased the expression of SP-D and IL-4/IL-13 in a time-dependent manner.
Venosa et al. (2016) evaluated the presence of classically activated (M1) macrophages and alternatively activated (M2) macrophages in lung after the exposure to nitrogen mustard. Rats were exposed to nitrogen mustard at 0.125 mg/kg, intratracheally, and the inflammatory response was evaluated 1, 3, 7- and 28-days post-exposure. A decrease in the levels of resident macrophages and an accumulation of infiltrating M1 and M2 macrophages was observed. M1 macrophages were prominent after 1- and 3-days of exposure; meanwhile, M2 macrophages were more prominent after 28 days of exposure. M1 and M2 genes were also upregulated. These events were in a time-dependent manner. M2 macrophages in early time points phagocytized cellular debris and counterbalanced M1 cell activation. At later time points, they promoted matrix deposition, tissue remodeling, and fibrosis.
Caldwell et al. (2009) studied the inflammatory response after exotoxin pyocyanin exposure in WT and FVBN mice. Mice were exposed to pyocyanin 10 or 25 µg intranasally inoculated chronically into the lungs three times a week for intervals of 3, 6, and 12 weeks. At 25 µg, after 6 and 12 weeks, alveolar airspace destruction was observed (KE3 (Event 1498)). The KE4 event (Event 1499) decreased resident macrophages and increased CDT cells/ml in BALF, changed in a time-dependent manner with maximum levels after 12 weeks. STAT6 mediated the induction of Th2 cytokines by pyocyanin.

Uncertainties and inconsistencies:
Exogenous delivery of TNF-α to mouse lungs with established fibrosis, reduced the fibrotic burden. Exogenous treatment with TNF-α slowed the M2 macrophage polarisation. TNF-α deficient mice showed prolonged pro-fibrotic response and M2 polarisation following bleomycin treatment (Redente et al., 2014).

References:
-
Brush J, Lipnick SL, Phillips T, Sitko J, McDonald JT, McBride WH. Molecular mechanisms of late normal tissue injury. Semin Radiat Oncol. 2007 Apr;17(2):121-30. doi: 10.1016/j.semradonc.2006.11.008.
-
Caldwell CC, Chen Y, Goetzmann HS, Hao Y, Borchers MT, Hassett DJ, Young LR, Mavrodi D, Thomashow L, Lau GW. Pseudomonas aeruginosa exotoxin pyocyanin causes cystic fibrosis airway pathogenesis. Am J Pathol. 2009 Dec;175(6):2473-88. doi: 10.2353/ajpath.2009.090166.
-
Chang X, Zhu A, Liu F, Zou L, Su L, Li S, Sun Y. Role of NF-κB activation and Th1/Th2 imbalance in pulmonary toxicity induced by nano NiO. Environ Toxicol. 2017 Apr;32(4):1354-1362. doi: 10.1002/tox.22329.
-
Gieseck RL 3rd, Wilson MS, Wynn TA. Type 2 immunity in tissue repair and fibrosis. Nat Rev Immunol. 2018 Jan;18(1):62-76. doi: 10.1038/nri.2017.90.
-
Haczku A, Cao Y, Vass G, Kierstein S, Nath P, Atochina-Vasserman EN, Scanlon ST, Li L, Griswold DE, Chung KF, Poulain FR, Hawgood S, Beers MF, Crouch EC. IL-4 and IL-13 form a negative feedback circuit with surfactant protein-D in the allergic airway response. J Immunol. 2006 Mar 15;176(6):3557-65. doi: 10.4049/jimmunol.176.6.3557.
-
Han G, Zhang H, Xie CH, Zhou YF. Th2-like immune response in radiation-induced lung fibrosis. Oncol Rep. 2011 Aug;26(2):383-8. doi: 10.3892/or.2011.1300.
-
Jackson JA, Friberg IM, Little S, Bradley JE. Review series on helminths, immune modulation and the hygiene hypothesis: immunity against helminths and immunological phenomena in modern human populations: coevolutionary legacies? Immunology. 2009 Jan;126(1):18-27. doi: 10.1111/j.1365-2567.2008.03010.x.
-
Kikuchi N, Ishii Y, Morishima Y, Yageta Y, Haraguchi N, Itoh K, Yamamoto M, Hizawa N. Nrf2 protects against pulmonary fibrosis by regulating the lung oxidant level and Th1/Th2 balance. Respir Res. 2010 Mar 18;11(1):31. doi: 10.1186/1465-9921-11-31.
-
Kolb M, Margetts PJ, Anthony DC, Pitossi F, Gauldie J. Transient expression of IL-1beta induces acute lung injury and chronic repair leading to pulmonary fibrosis. J Clin Invest. 2001 Jun;107(12):1529-36. doi: 10.1172/JCI12568.
-
Lekkerkerker AN, Aarbiou J, van Es T, Janssen RA. Cellular players in lung fibrosis. Curr Pharm Des. 2012;18(27):4093-102. doi: 10.2174/138161212802430396.
-
Li J, Zhao L, Zhang Y, Li W, Duan X, Chen J, Guo Y, Yang S, Sun G, Li B. Imbalanced immune responses involving inflammatory molecules and immune-related pathways in the lung of acute and subchronic arsenic-exposed mice. Environ Res. 2017 Nov;159:381-393. doi: 10.1016/j.envres.2017.08.036.
-
Maggi E, Cosmi L, Liotta F, Romagnani P, Romagnani S, Annunziato F. Thymic regulatory T cells. Autoimmun Rev. 2005 Nov;4(8):579-86. doi: 10.1016/j.autrev.2005.04.010.
-
Miyazaki Y, Araki K, Vesin C, Garcia I, Kapanci Y, Whitsett JA, Piguet PF, Vassalli P. Expression of a tumor necrosis factor-alpha transgene in murine lung causes lymphocytic and fibrosing alveolitis. A mouse model of progressive pulmonary fibrosis. J Clin Invest. 1995 Jul;96(1):250-9. doi: 10.1172/JCI118029.
-
Nikota J, Williams A, Yauk CL, Wallin H, Vogel U, Halappanavar S. Meta-analysis of transcriptomic responses as a means to identify pulmonary disease outcomes for engineered nanomaterials. Part Fibre Toxicol. 2016 May 11;13(1):25. doi: 10.1186/s12989-016-0137-5.
-
Nikota J, Banville A, Goodwin LR, Wu D, Williams A, Yauk CL, Wallin H, Vogel U, Halappanavar S. Stat-6 signaling pathway and not Interleukin-1 mediates multi-walled carbon nanotube-induced lung fibrosis in mice: insights from an adverse outcome pathway framework. Part Fibre Toxicol. 2017 Sep 13;14(1):37. doi: 10.1186/s12989-017-0218-0.
-
Ortiz LA, Lasky J, Hamilton RF Jr, Holian A, Hoyle GW, Banks W, Peschon JJ, Brody AR, Lungarella G, Friedman M. Expression of TNF and the necessity of TNF receptors in bleomycin-induced lung injury in mice. Exp Lung Res. 1998 Nov-Dec;24(6):721-43. doi: 10.3109/01902149809099592.
-
Piguet PF, Collart MA, Grau GE, Kapanci Y, Vassalli P. Tumor necrosis factor/cachectin plays a key role in bleomycin-induced pneumopathy and fibrosis. J Exp Med. 1989 Sep 1;170(3):655-63. doi: 10.1084/jem.170.3.655.
-
Redente EF, Keith RC, Janssen W, Henson PM, Ortiz LA, Downey GP, Bratton DL, Riches DW. Tumor necrosis factor-α accelerates the resolution of established pulmonary fibrosis in mice by targeting profibrotic lung macrophages. Am J Respir Cell Mol Biol. 2014 Apr;50(4):825-37. doi: 10.1165/rcmb.2013-0386OC.
-
Venosa A, Malaviya R, Choi H, Gow AJ, Laskin JD, Laskin DL. Characterization of Distinct Macrophage Subpopulations during Nitrogen Mustard-Induced Lung Injury and Fibrosis. Am J Respir Cell Mol Biol. 2016 Mar;54(3):436-46. doi: 10.1165/rcmb.2015-0120OC.
-
Wilson MS, Wynn TA. Pulmonary fibrosis: pathogenesis, etiology and regulation. Mucosal Immunol. 2009 Mar;2(2):103-21. doi: 10.1038/mi.2008.85.
-
Wynn TA. Fibrotic disease and the T(H)1/T(H)2 paradigm. Nat Rev Immunol. 2004 Aug;4(8):583-94. doi: 10.1038/nri1412.
-
Zhang K, Rekhter MD, Gordon D, Phan SH. Myofibroblasts and their role in lung collagen gene expression during pulmonary fibrosis. A combined immunohistochemical and in situ hybridization study. Am J Pathol. 1994 Jul;145(1):114-25.